MNXR177873: RXN3DJ-64.c

Reaction: UDP + aldehydo-D-glucuronate + H(+) = UDP-alpha-D-glucuronate + H2O
Mass and charge balanced.
Compounds:
- UDP (MNXM1102128; chebi:58223), C9H11N2O12P2, charge -3, SMILES O=C1C=CN([C@@H]2O[C@H](COP(=O)([O-])OP(=O)([O-])[O-])[C@@H](O)[C@H]2O)C(=O)N1
- aldehydo-D-glucuronate (MNXM147428; chebi:142686), C6H9O7, charge -1, SMILES O=C[C@H](O)[C@@H](O)[C@H](O)[C@H](O)C(=O)[O-]
- H(+) (MNXM1; mnx:PROTON), H, charge 1, SMILES [H+]
- UDP-alpha-D-glucuronate (MNXM1104890; chebi:58052), C15H19N2O18P2, charge -3, SMILES O=C1C=CN([C@@H]2O[C@H](COP(=O)([O-])OP(=O)([O-])O[C@H]3O[C@H](C(=O)[O-])[C@@H](O)[C@H](O)[C@H]3O)[C@@H](O)[C@H]2O)C(=O)N1
- H2O (WATER; mnx:WATER), H2O, charge 0, SMILES [H]O[H]
EC numbers: 3.2.1.-

The same reaction in each source database:
- ModelSEED rxn26730 (RXN3DJ-64.c): H2O + UDPglucuronate = UDP + GLUCURONATE
